ERP3 (SGD:S000002176)
GO-CAM causal activity model. Organism: Saccharomyces cerevisiae S288C.

Annotated activities:
- ERP3 has no recorded molecular function [no data found: GO_REF:0000015]
- ERP3 acts in vesicle-mediated transport [sequence alignment: PMID 10359606]
Other statements:
- ERP3 (located in endoplasmic reticulum) [high throughput direct assay: PMID 26928762]
- ERP3 (located in membrane) [match to sequence model: PMID 10359606]